Pathway figure: Fusobacterium nucleatum: a new player in regulation of cancer development and therapeutic response
Paper: Fusobacterium nucleatum: a new player in regulation of cancer development and therapeutic response. Tengda Zhao, et al. Cancer Drug Resist. 2022;5(2):436-450. PMC9255244, F3
Text mining of the figure suggests these Homo sapiens genes: MIR132, TLR4, MYD88, BIRC3, ATG7, MIR4802, NFATC3, WNT5A, CFD

Caption: Specific mechanisms of drug resistance induced by Fn. The research on Fn-mediated drug resistance mainly focuses on autophagy activation (A,B) and apoptosis blockade (C-F). (A) Fn modulates endogenous LC3 and ATG7 expression to induce chemoresistance against 5-FU, CDDP, and docetaxel in ESCC. (B) Fn intervention induces a selective loss of miR-4802 and miR-18a*, leading to TLR4/MYD88-dependent autophagy activation and a CRC chemotherapeutic response to OXA and 5-FU. (C) Fn-mediated TLR4/MYD88/NF-κB pathway activation induces upregulation of BIRC3, which consequently cripples the level of cleaved caspase 3 and cleaved PARP caused by 5-FU. (D) In colon cancer cells, the apoptosis effects induced by OXA and 5-FU could be prevented by Fn-induced ANO1 upregulation. (E) Fn-induced overexpression of ANXA1 confers 5-FU resistance in colon cancer cells, but the specific mechanism needs further investigation. (F) Fn may downregulate p53 expression through the non-canonical Wnt/NFAT pathway to inhibit CDDP-induced apoptosis and migration in OSCC cells. Fn: Fusobacterium nucleaum; 5-FU: 5-fluorouracil; OXA: oxaliplatin; CRC: colorectal cancer; CDDP: cisplatin; ESCC: esophageal squamous cell carcinoma; BIRC3: baculoviral IAP repeat-containing protein 3; ANO1: Anoctamin-1; ANXA1: Annexin A1; OSCC: oral squamous cell carcinoma; PARP: poly ADP-ribose polymerase.
